Organism: Homo sapiens
Source: DisGeNet, disease

Members (72):
ADRA1B, ADRA2A, ADRA2C, AGT, AHR, AKAP5, AKT1, AOC1, ATP2A2, CABIN1, CAV1, CAV3, CCND2, CPT1B, CTF1, CYP1A1, CYP1B1, CYP2E1, DMD, EDN1, FGF2, FHL2, GAS6, GATA4, GLRX3, GRK2, GSK3B, HDAC2, HIF1A, HMOX1, HRC, HTR2B, IDH2, IGF1, IL18, IL1B, ITPR2, LIF, MFN2, MT2A, MYBPC3, MYOCD, NKX2-5, NOS3, NPPA, NPPB, NPR1, PIK3CG, PLD1, PLD2
POMC, PPARA, PPARD, PRKAA2, PRKCA, PRKCB, PRKCZ, RBCK1, REN, RRAD, SHC1, SIRT4, SIRT6, SLC2A4, SOD2, SRC, STAT3, TNF, TNNT2, TRIM63, TRPC1, UCP2

Category: Cardiac Hypertrophy